Pathway: putrescine degradation
Organism: Shigella dysenteriae serotype 1 (strain Sd197)

Class: Amine and polyamine degradation

Sub-pathway: 4-aminobutanoate from 4-aminobutanal
Step 1 of 1: Gamma-aminobutyraldehyde dehydrogenase, gene patD (SDY_1730), UniProt Q32FQ5, EC 1.2.1.19, 1.2.1.-
  4-aminobutanal + NAD(+) + H2O => 4-aminobutanoate + NADH + 2 H(+) [RHEA:19105]
  5-aminopentanal + NAD(+) + H2O => 5-aminopentanoate + NADH + 2 H(+) [RHEA:61632]
  Function: Catalyzes the oxidation 4-aminobutanal (gamma-aminobutyraldehyde) to 4-aminobutanoate (gamma-aminobutyrate or GABA). This is the second step in one of two pathways for putrescine degradation, where putrescine is converted into 4-aminobutanoate via 4-aminobutanal. Also functions as a 5-aminopentanal dehydrogenase in a a L-lysine degradation pathway to succinate that proceeds via cadaverine, glutarate and L-2-hydroxyglutarate.
  Evidence for the pathway: by sequence model
